iSSON_1240: Lysine Metabolism
Organism: Shigella sonnei Ss046
3 reactions and 3 genes.

1. Piperideine dehydrogenase, EC 1.5.1
   2 H2O + NAD+ + Piperideine -> 5-Aminopentanoate + H+ + NADH  (cytosol)
   Genes: yhaE [SSON_3280]

2. Glutarate-semialdehyde:NAD+ oxidoreductase, EC 1.2.1.20
   H2O + NAD+ + 5-Oxopentanoate <-> Glutarate + 2 H+ + NADH  (cytosol)
   Genes: gabD [SSON_2805]

3. Glutaryl-CoA synthetase, EC 6.2.1.6
   ATP + CoA + Glutarate -> ADP + Glutaryl-CoA mitochondria + Phosphate  (cytosol)
   Genes: sucD [SSON_0680]

Genes: yhaE, gabD, sucD